Curated chemical-gene interactions, Comparative Toxicogenomics Database
Organism: Cricetinae

The compound results in increased expression of mRNA:
- DDIT3 (PMID 19013231)

Compound: DDT (MeSH D003634)
